A KEGG ortholog group

Pathways
  Phagosome (map04145)
  Motor proteins (map04814)
  Vasopressin-regulated water reabsorption (map04962)
  Amyotrophic lateral sclerosis (map05014)
  Huntington disease (map05016)
  Pathways of neurodegeneration - multiple diseases (map05022)
  Salmonella infection (map05132)

Diseases
  Amyotrophic lateral sclerosis (ALS) (H00058)
  Distal hereditary motor neuropathies (H00856)
  Perry syndrome (H00879)

Functional classification
  KEGG Orthology (KO) > Brite Hierarchies > Protein families: genetic information processing > Membrane trafficking
  KEGG Orthology (KO) > Brite Hierarchies > Protein families: genetic information processing > Chromosome and associated proteins
  KEGG Orthology (KO) > Brite Hierarchies > Protein families: signaling and cellular processes > Cytoskeleton proteins
  Membrane trafficking > Endosome - Golgi transport > Rab GTPases and associated proteins > Rab associated proteins
  Chromosome and associated proteins > Eukaryotic type > Centrosome formation proteins > Microtubules and associated factors > Dynactin complex
  Cytoskeleton proteins > Eukaryotic cytoskeleton proteins > Microtubules > Tubulin-binding proteins > Dynactins

The ortholog described above: dynactin 1
KEGG ortholog K04648
Symbol: DCTN1

Genes in model organisms
  Homo sapiens (human): DCTN1
  Mus musculus (house mouse): Dctn1
  Drosophila melanogaster (fruit fly): DCTN1-p150
  Caenorhabditis elegans (nematode): dnc-1
  Saccharomyces cerevisiae (budding yeast): NIP100
  Rattus norvegicus (rat): Dctn1
  Danio rerio (zebrafish): dctn1b, dctn1a

References
  Collin GB et al. Human DCTN1: genomic structure and evaluation as a candidate for Alstrom syndrome. Genomics 53:359-64 (1998) PMID:9799602
  Flores-Rodriguez N et al. Roles of dynein and dynactin in early endosome dynamics revealed using automated tracking and global analysis. PLoS One 6:e24479 (2011) doi:10.1371/journal.pone.0024479
